Pathway: lipopolysaccharide biosynthesis
Organism: Paraburkholderia xenovorans (strain LB400)

Class: Bacterial outer membrane biogenesis

Member: 2-dehydro-3-deoxyphosphooctonate aldolase, gene kdsA (Bxeno_A2845), UniProt Q13X06, EC 2.5.1.55
  D-arabinose 5-phosphate + phosphoenolpyruvate + H2O = 3-deoxy-alpha-D-manno-2-octulosonate-8-phosphate + phosphate [RHEA:14053]
  Location: Cytoplasm
  Evidence for the pathway: by sequence model
Member: 3-deoxy-manno-octulosonate cytidylyltransferase, gene kdsB (Bxeno_A3632), UniProt Q13UR9, EC 2.7.7.38
  3-deoxy-alpha-D-manno-oct-2-ulosonate + CTP = CMP-3-deoxy-beta-D-manno-octulosonate + diphosphate [RHEA:23448]
  Location: Cytoplasm
  Function: Activates KDO (a required 8-carbon sugar) for incorporation into bacterial lipopolysaccharide in Gram-negative bacteria.
  Evidence for the pathway: by sequence model
